ModelSEED biochemistry: compounds

2''-O-hexanoyl-ADP-D-ribose (cpd39775): formula C21H31N5O15P2, charge -2; SMILES CCCCCC(=O)O[C@H]1C(O)O[C@H](COP(=O)([O-])OP(=O)([O-])OC[C@H]2O[C@@H](n3cnc4c(N)ncnc43)[C@H](O)[C@@H]2O)[C@H]1O; InChIKey VCCDTGOUZKULQV-XOIFJVBMSA-L; ChEBI 189844; reaction: H2O + NAD + N(6)-hexanoyl-L-lysyl-[protein] <=> Nicotinamide + 2''-O-hexanoyl-ADP-D-ribose + L-lysyl-[protein] (rxn56965)
N(6)-hexanoyl-L-lysine residue (cpd39778): formula C12H23N2O2R2, charge 1; SMILES *[NH2+][C@@H](CCCCNC(=O)CCCCC)C(*)=O; ChEBI 189850
N(6)-[(9Z)-hexadecenoyl]-L-lysine residue (cpd39779): formula C22H41N2O2R2, charge 1; SMILES *[NH2+][C@@H](CCCCNC(=O)CCCCCCC/C=C\CCCCCC)C(*)=O; ChEBI 189851
N(6)-(fatty acyl)-L-lysine residue (cpd39780): formula C7H12N2O2R3, charge 1; SMILES *[NH2+][C@@H](CCCCNC(*)=O)C(*)=O; ChEBI 189854
N-terminal glycyl-L-lysine residue (cpd39781): formula C8H18N3O2R, charge 2; SMILES *C(=O)[C@H](CCCC[NH3+])NC(=O)C[NH3+]; ChEBI 189855
N-terminal glycyl-(N(6)-tetradecanoyl)-L-lysine residue (cpd39782): formula C22H43N3O3R, charge 1; SMILES *C(=O)[C@H](CCCCNC(=O)CCCCCCCCCCCCC)NC(=O)C[NH3+]; ChEBI 189856
L-arginyl-L-phenylalanine (cpd39787): formula C15H24N5O3, charge 1; SMILES NC(=[NH2+])NCCC[C@H]([NH3+])C(=O)N[C@@H](Cc1ccccc1)C(=O)[O-]; InChIKey PQBHGSGQZSOLIR-RYUDHWBXSA-O; synonyms (2S)-2-{[(2S)-5-{[amino(iminio)methyl]amino}-2-azaniumylpentanoyl]amino}-3-phenylpropanoate; L-Arg-L-Phe(1+); L-arginyl-L-phenylalanine cation; L-arginyl-L-phenylalanine(1+); R-F(1+); RF(1+); arginylphenylalanine(1+); ChEBI 189870; reaction: H2O + Met-enkephalin-Arg-Phe <=> MET-enkephalin + L-arginyl-L-phenylalanine (rxn56973)
6-sulfo-D-rhamnose (cpd39789): formula C6H11O8S, charge -1; SMILES O=S(=O)([O-])C[C@H]1OC(O)[C@@H](O)[C@@H](O)[C@@H]1O; InChIKey QFBWOLBPVQLZEH-QTVWNMPRSA-M; synonyms 6-sulfo-D-rhamnopyranose; MetaCyc CPD-25445; ChEBI 190019; reaction: 6-sulfo-beta-D-quinovose <=> 6-sulfo-D-rhamnose (rxn56979)
a 17-oxo steroid (cpd39790): formula C18H27OR, charge 0; SMILES *C12CCCCC1CCC1C3CCC(=O)C3(C)CCC12; synonyms 17-keto steroid; 17-keto steroids; 17-ketosteroid; 17-ketosteroids; 17-oxo steroids; 17-oxosteroid; 17-oxosteroids; ChEBI 19168; reaction: NADP + a 17beta-hydroxy steroid <=> NADPH + H+ + a 17-oxo steroid (rxn56688)
2-thiocytidine (cpd39792): formula C9H13N3O4S, charge 0; SMILES Nc1ccn([C@@H]2O[C@H](CO)[C@@H](O)[C@H]2O)c(=S)n1; InChIKey RHFUOMFWUGWKKO-XVFCMESISA-N; synonyms 4-amino-1-beta-D-ribofuranosylpyrimidine-2(1H)-thione; ChEBI 19780; reaction: ATP + 2-thiocytidine <=> ADP + H+ + 2-thiocytidine 5'-phosphate (rxn55578)
phenanthrene-9,10-diol (cpd39793): formula C14H10O2, charge 0; SMILES Oc1c(O)c2ccccc2c2ccccc12; InChIKey ODUSUXJNDWKJKH-UHFFFAOYSA-N; synonyms 9,10-dihydroxyphenanthrene; 9,10-phenanthrenediol; ChEBI 20814; reaction: NADPH + H+ + Phenanthraquinone => NADP + phenanthrene-9,10-diol (rxn55475)
an N-acetoxyarylamine (cpd39794): formula C2H5NO2R, charge 1; SMILES *[NH2+]OC(C)=O; ChEBI 21494; reaction: Acetyl-CoA + Arylhydroxamate <=> CoA + an N-acetoxyarylamine (rxn49338)
mandelate (cpd39799): formula C8H7O3, charge -1; SMILES O=C([O-])C(O)c1ccccc1; InChIKey IWYDHOAUDWTVEP-UHFFFAOYSA-M; synonyms 2-hydroxy-2-(4-hydroxyphenyl)acetate; alpha-hydroxybenzeneacetate; alpha-hydroxybenzeneacetic acid, ion(1-); hydroxy(phenyl)acetate; mandelate ion; ChEBI 25147; reaction: O2 + mandelate => H2O2 + Benzoylformate (rxn56634)
hexadecanoate ester (cpd39800): formula C16H31O2R, charge 0; SMILES *OC(=O)CCCCCCCCCCCCCCC; synonyms hexadecanoate esters; palmitate ester; palmitate esters; palmitic acid ester; palmitic acid esters; ChEBI 25835; reaction: H2O + hexadecanoate ester <=> Alcohol + H+ + Palmitate (rxn52460)
urocanate (cpd39804): formula C6H5N2O2, charge -1; SMILES O=C([O-])C=Cc1c[nH]cn1; InChIKey LOIYMIARKYCTBW-UHFFFAOYSA-M; synonyms 3-(1H-imidazol-4-yl)prop-2-enoate; ChEBI 27247; reaction: Sulfur-Acceptors + Dihydrourocanate <=> 2 H+ + Donor-H2 + urocanate (rxn50462)
an N-acetyl-alpha-D-glucosaminyl derivative (cpd39805): formula C8H14NO6R, charge 0; SMILES *O[C@H]1O[C@H](CO)[C@@H](O)[C@H](O)[C@H]1NC(C)=O; synonyms N-acetyl-alpha-D-glucosaminides; ChEBI 27425; reaction: UDP-D-galactopyranose + an N-acetyl-alpha-D-glucosaminyl derivative <=> UDP + H+ + a beta-D-galactosyl-(1->3)-N-acetyl-alpha-D-glucosaminyl derivative (rxn54020)
16,17-didehydropregnenolone (cpd39806): formula C21H30O2, charge 0; SMILES CC(=O)C1=CC[C@H]2[C@@H]3CC=C4C[C@@H](O)CC[C@]4(C)[C@H]3CC[C@]12C; InChIKey YLFRRPUBVUAHSR-RRPFGEQOSA-N; synonyms (3beta)-3-hydroxypregna-5,16-dien-20-one; 16-dehydropregnenolone; 3beta-hydroxypregna-5,16-dien-20-one; 5,16-pregnadien-3beta-ol-20-one; Delta(16)-pregnenolone; ChEBI 27486; reaction: UDP-glucose + 16,17-didehydropregnenolone <=> UDP + H+ + 16,17-didehydropregnenolone 3-beta-D-glucoside (rxn55132)
3'-ketolactose (cpd39807): formula C12H20O11, charge 0; SMILES O=C1[C@@H](O)[C@H](O[C@H]2[C@H](O)[C@@H](O)[C@H](O)O[C@@H]2CO)O[C@H](CO)[C@@H]1O; InChIKey HKKHTABTHSUDBP-WMIWJMKMSA-N; synonyms 3-ketolactose; 4-O-beta-D-xylo-hexopyranosyl-3-ulose-beta-D-glucopyranose; ChEBI 27571; reaction: H2O + 3'-ketolactose <=> beta-D-Glucose + 3-Keto-beta-D-galactose (rxn50240)
(indol-3-yl)acetyl-myo-inositol 3-L-arabinoside (cpd39812): formula C21H27NO11, charge 0; SMILES O=C(Cc1c[nH]c2ccccc12)O[C@H]1[C@@H](O)[C@@H](O)[C@H](O[C@H]2OC[C@H](O)[C@H](O)[C@H]2O)[C@@H](O)[C@@H]1O; InChIKey RBVNENAKUTUHCM-JLJUYRCPSA-N; synonyms (1S,2S,3R,4S,5S,6S)-4-(beta-L-arabinopyranosyloxy)-2,3,5,6-tetrahydroxycyclohexyl 1H-indol-3-ylacetate; Indole-3-ylacetyl-myo-inositol L-arabinoside; ChEBI 28071; reaction: UDP-L-arabinose + Indole-3-acetyl-myo-inositol <=> UDP + H+ + (indol-3-yl)acetyl-myo-inositol 3-L-arabinoside (rxn49282)
a 2'-hydroxyisoflavone (cpd39813): formula C15HO3R9, charge 0; SMILES *c1oc2c(*)c(*)c(*)c(*)c2c(=O)c1-c1c(*)c(*)c(*)c(*)c1O; ChEBI 28206; reaction: O2 + a 2'-unsubstituted isoflavone + reduced [NADPH--hemoprotein reductase] <=> H2O + H+ + a 2'-hydroxyisoflavone + oxidized [NADPH--hemoprotein reductase] (rxn49229)
dihydrodigitoxin (cpd39814): formula C41H66O13, charge 0; SMILES C[C@H]1O[C@@H](O[C@H]2[C@@H](O)C[C@H](O[C@H]3[C@@H](O)C[C@H](O[C@H]4CC[C@@]5(C)[C@H](CC[C@@H]6[C@@H]5CC[C@]5(C)[C@@H]([C@@H]7COC(=O)C7)CC[C@]65O)C4)O[C@@H]3C)O[C@@H]2C)C[C@H](O)[C@@H]1O; InChIKey WWCGMGNIMDOEGK-XWQQVMAMSA-N; synonyms (3beta,5beta)-3-{[2,6-dideoxy-beta-D-ribo-hexopyranosyl-(1->4)-2,6-dideoxy-beta-D-ribo-hexopyranosyl-(1->4)-2,6-dideoxy-beta-D-ribo-hexopyranosyl]oxy}-14-hydroxycardanolide; 20,22-Dihydrodigitoxin; ChEBI 282234; reaction: 3 H+ + digitoxin + 2 Fe(II)-[cytochrome c] <=> dihydrodigitoxin + 2 Fe(III)-[cytochrome c] (rxn55276)
a 6-acetyl-beta-D-galactoside (cpd39815): formula C8H13O7R, charge 0; SMILES *O[C@@H]1O[C@H](COC(C)=O)[C@H](O)[C@H](O)[C@H]1O; synonyms 6-O-acetyl-beta-D-galactosides; ChEBI 28250; reaction: Acetyl-CoA + a beta-D-galactoside <=> CoA + a 6-acetyl-beta-D-galactoside (rxn49008)
an N-acetyl-alpha-D-galactosaminyl derivative (cpd39816): formula C8H14NO6R, charge 0; SMILES *O[C@H]1O[C@H](CO)[C@H](O)[C@H](O)[C@H]1NC(C)=O; synonyms N-acetyl-alpha-D-galactosaminides; ChEBI 28257; reaction: UDP-D-galactopyranose + an N-acetyl-alpha-D-galactosaminyl derivative <=> UDP + H+ + beta-D-Galactosyl-1,3-N-acetyl-D-galactosaminyl-R (rxn48998)
an alpha-L-fucoside (cpd39817): formula C6H11O5R, charge 0; SMILES *O[C@@H]1O[C@@H](C)[C@@H](O)[C@@H](O)[C@@H]1O; synonyms alpha-L-fucosides; ChEBI 28349; reaction: H2O + an alpha-L-fucoside <=> Alcohol + L-Fucose (rxn48743)
(+-)-trans-acenaphthene-1,2-diol (cpd39818): formula C12H10O2, charge 0; SMILES O[C@@H]1c2cccc3cccc(c23)[C@H]1O; InChIKey ARGFAPRYULRPAN-VXGBXAGGSA-N; synonyms rel-(1R,2R)-1,2-dihydroacenaphthylene-1,2-diol; trans-1,2-dihydro-1,2-acenaphthylenediol; ChEBI 28395; reaction: 2 NADP + (+-)-trans-acenaphthene-1,2-diol <=> 2 NADPH + 2 H+ + Acenaphthoquinone (rxn49464)
N-acetyl-7-O-acetylneuraminate (cpd39824): formula C13H20NO10, charge -1; SMILES CC(=O)N[C@@H]1[C@@H](O)C[C@@](O)(C(=O)[O-])O[C@H]1C(OC(C)=O)C(O)CO; InChIKey DUOKWMWKFGDUDQ-ZXQYLZRESA-M; synonyms 5-acetamido-7-O-acetyl-3,5-dideoxy-beta-D-galacto-non-2-ulopyranosonate; ChEBI 28944; reaction: Acetyl-CoA + Neu5Ac <=> CoA + N-acetyl-7-O-acetylneuraminate (rxn49372)
hypoiodite (cpd39828): formula HIO, charge 0; SMILES OI; InChIKey GEOVEUCEIQCBKH-UHFFFAOYSA-N; synonyms Hypoiodit; [IO](-); oxidoiodate(1-); ChEBI 29232; reaction: H2O2 + H+ + I- <=> H2O + hypoiodite (rxn56710)
glycyrrhizin (cpd39830): formula C42H59O16, charge -3; SMILES CC1(C)[C@@H](O[C@H]2O[C@H](C(=O)[O-])[C@@H](O)[C@H](O)[C@H]2O[C@@H]2O[C@H](C(=O)[O-])[C@@H](O)[C@H](O)[C@H]2O)CC[C@]2(C)[C@H]3C(=O)C=C4[C@@H]5C[C@@](C)(C(=O)[O-])CC[C@]5(C)CC[C@@]4(C)[C@]3(C)CC[C@@H]12; InChIKey LPLVUJXQOOQHMX-QWBHMCJMSA-K; synonyms (3beta,20beta)-20-Carboxy-11-oxo-30-norolean-12-en-3-yl-2-O-beta-D-glucuronosyl-beta-D-glucosiduronic acid; ChEBI 29807; reaction: H2O + glycyrrhizin <=> Enoxolone + 1,2-beta-D-Glucuronosyl-D-glucuronate (rxn49134)
D-aspartate residue (cpd39831): formula C4H5NO3R2, charge 0; SMILES *[NH2+][C@H](CC(=O)[O-])C(*)=O; synonyms D-Asp(-); ChEBI 29962
beauvericin (cpd39832): formula C45H57N3O9, charge 0; SMILES CC(C)[C@H]1OC(=O)[C@H](Cc2ccccc2)N(C)C(=O)[C@@H](C(C)C)OC(=O)[C@H](Cc2ccccc2)N(C)C(=O)[C@@H](C(C)C)OC(=O)[C@H](Cc2ccccc2)N(C)C1=O; InChIKey GYSCAQFHASJXRS-FFCOJMSVSA-N; synonyms (3S,6R,9S,12R,15S,18R)-3,9,15-tribenzyl-4,10,16-trimethyl-6,12,18-tri(propan-2-yl)-1,7,13-trioxa-4,10,16-triazacyclooctadecane-2,5,8,11,14,17-hexone; (3S,6R,9S,12R,15S,18R)-3,9,15-tribenzyl-6,12,18-triisopropyl-4,10,16-trimethyl-1,7,13-trioxa-4,10,16-triazacyclooctadecane-2,5,8,11,14,17-hexone; ChEBI 3000; reaction: 6 ATP + 3 S-Adenosyl-L-methionine + 3 L-Phenylalanine + 3 (R)-2-hydroxy-3-methylbutyrate <=> 6 PPi + 6 AMP + 3 S-Adenosyl-homocysteine + 6 H+ + beauvericin (rxn55229)
L-selenocysteine residue (cpd39833): formula C3H6NOR2Se, charge 1; SMILES *[NH2+][C@@H](C[SeH])C(*)=O; synonyms -Sec-; L-selenocysteine acid residue; L-selenocysteinyl; SeCys; Sec; ChEBI 30000
tartrate (cpd39834): formula C4H4O6, charge -2; SMILES O=C([O-])C(O)C(O)C(=O)[O-]; InChIKey FEWJPZIEWOKRBE-UHFFFAOYSA-L; synonyms 2,3-dihydroxybutanedioate; 2,3-dihydroxysuccinate; ChEBI 30929; reaction: NAD + tartrate <=> NADH + H+ + Dihydroxyfumarate (rxn49230)
an epoxide (cpd39836): formula C2OR4, charge 0; SMILES *C1(*)OC1(*)*; ChEBI 32955; reaction: H2O + an epoxide <=> glycols (rxn49248)
9-decenoate (cpd39837): formula C10H17O2, charge -1; SMILES C=CCCCCCCCC(=O)[O-]; InChIKey KHAVLLBUVKBTBG-UHFFFAOYSA-M; synonyms Delta(9)-decenoate; caproleate; dec-9-enoate; ChEBI 33163; reaction: ATP + CoA + 9-decenoate <=> PPi + AMP + 9-decenoyl-CoA (rxn51875)
a carboxylic ester (cpd39838): formula CO2R2, charge 0; SMILES *OC(*)=O; synonyms carboxylic acid esters; carboxylic esters; ChEBI 33308; reaction: H2O + a carboxylic ester <=> Alcohol + a carboxylate (rxn49392)
a catechol (cpd39839): formula C6H2O2R4, charge 0; SMILES *c1c(*)c(*)c(O)c(O)c1*; synonyms 1,2-benzenediols; benzene-1,2-diols; ChEBI 33566; reaction: S-Adenosyl-L-methionine + a catechol <=> S-Adenosyl-homocysteine + H+ + a guaiacol (rxn49170)
[2Fe-2S](2+) (cpd39840): formula Fe2S2, charge 2; SMILES [S]1[Fe+][S][Fe+]1; InChIKey XSOVBBGAMBLACL-UHFFFAOYSA-N; synonyms [Fe2(mu-S)2](2+); [Fe2S2](2+); di-mu-sulfido-diiron(2+); di-mu-sulfido-diiron(III); ChEBI 33737
[2Fe-2S](1+) (cpd39841): formula Fe2S2, charge 1; SMILES [S]1[Fe][S][Fe+]1; InChIKey MAGIRAZQQVQNKP-UHFFFAOYSA-N; synonyms [Fe2(mu-S)2](+); [Fe2S2](+); di-mu-sulfido-diiron(1+); di-mu-sulfido-diiron(II,III); ChEBI 33738
a 17beta-hydroxy steroid (cpd39846): formula C18H29OR, charge 0; SMILES *C12CCCCC1CCC1C2CCC2(C)C1CC[C@@H]2O; synonyms 17beta-hydroxy steroids; 17beta-hydroxysteroid; 17beta-hydroxysteroids; ChEBI 35343; reaction: NADP + a 17beta-hydroxy steroid <=> NADPH + H+ + a 17-oxo steroid (rxn56688)